androstane-3,17-dione
Homo sapiens, Comparative Toxicogenomics Database, MeSH C006576

Androstane-3,17-dione results in increased expression of mRNA:
- ABL1, AR, CDT1, ELK1, KLF6, MYC, SGO2, TMPRSS2 (PMID 38122923)

Androstane-3,17-dione results in increased expression of protein:
- MKI67 (PMID 38122923)

Interactions in context:
- apalutamide inhibits the reaction [androstane-3,17-dione results in increased expression of AR mRNA] (PMID 38122923)
- DHRS11 protein results in increased reduction of androstane-3,17-dione (PMID 30926317)
- apalutamide inhibits the reaction [androstane-3,17-dione results in increased expression of ELK1 mRNA] (PMID 38122923)
- apalutamide inhibits the reaction [androstane-3,17-dione results in increased expression of MKI67 protein] (PMID 38122923)

Effects on cell and tissue processes:
- androstane-3,17-dione results in increased cell population proliferation, in Urinary Bladder, Cell Line, Tumor (PMID 38122923)
- [androstane-3,17-dione results in increased cell population proliferation] which results in increased expression of MKI67 protein, in Urinary Bladder, Cell Line, Tumor (PMID 38122923)
- apalutamide inhibits the reaction [androstane-3,17-dione results in increased cell population proliferation], in Urinary Bladder, Cell Line, Tumor (PMID 38122923)
- apalutamide inhibits the reaction [[androstane-3,17-dione results in increased cell population proliferation] which results in increased expression of MKI67 protein], in Urinary Bladder, Cell Line, Tumor (PMID 38122923)
